# Synaptonemal_complex
Type: complex
Organism: Homo sapiens
Identifier: SIGNOR-C351
Members: SYCE3, SYCP1, SYCE2, SYCP3, SYCE1, SYCP2, TEX12

Targets:
- Synaptonemal_complex (complex) up-regulates Meiotic_recombination (phenotype) (indirect). PMID 33262143